OptFlux repository model iOD907: Exchange and demand reactions
Organism: Kluyveromyces lactis NRRL Y-1140
313 reactions.

Boundary reactions, extracellular, leaves the system: C00533_Nitric oxide_NO; C00025 L-Glutamate; C00037 Glycine; C00235_Dimethylallyl diphosphate_C5H12O7P2; C00188 L-Threonine; C00073 L-Methionine; C11713 2-Naphthol; C16545_Tamoxifen N-oxide_C26H29NO2; C00327 L-Citrulline; C03428_Presqualene diphosphate_C30H52O7P2; C00135 L-Histidine; C00042 Succinate; C00062 L-Arginine; C00183 L-Valine; C00064 L-Glutamine; C00152 L-Asparagine; C00407 L-Isoleucine; C00123 L-Leucine; C00148 L-Proline; C00041 L-Alanine; C00487 Carnitine; C00189 Ethanolamine; C00157 Phosphatidylcholine; C00794 D-Sorbitol; C07108 Tamoxifen; C00129_Isopentenyl diphosphate_C5H12O7P2; C00019 S-Adenosyl-L-methionine; C00212 Adenosine; C06102_Adipate semialdehyde_C6H10O3; C04549_1-Phosphatidyl-1D-myo-inositol 3-phosphate_C11H18O16P2R2; C01194 1-Phosphatidyl-D-myo-inositol; C00020 AMP; C00153 Nicotinamide; C05752 Octanoyl-[acp]; C05761 Tetradecanoyl-[acp]; C05764 Hexadecanoyl-[acp]; C05584 3-Methoxy-4-hydroxymandelate; C00249_Hexadecanoic acid_C16H32O2; C05437 Zymosterol; C06124_Sphingosine 1-phosphate_C18H38NO5P; C04884 N-Acetyl-D-galactosaminyl-(N-acetylneuraminyl)-D-galactosyl-D-glucosylceramide; C01694 Ergosterol; C05861 alpha-D-Mannosyl-beta-D-mannosyl-diacetylchitobiosyldiphosphodolichol C48H84N2O27P2(C5H8)n; C00256 (R)-Lactate; C00921 Dihydropteroate; C00341_Geranyl diphosphate_C10H20O7P2; C00956 L-2-Aminoadipate; C00186 (S)-Lactate; C06125 Sulfatide; C00315 Spermidine; C01054 (S)-2,3-Epoxysqualene; C06010 (S)-2-Acetolactate; C00077 L-Ornithine; C00011 CO2; C05762 3-Oxohexadecanoyl-[acp]; C00082 L-Tyrosine; C00792 D-Arginine; C00179 Agmatine; C04840 3beta-Hydroxy-4beta-methyl-5alpha-cholest-7-ene-4alpha-carboxylate; C00342 Thioredoxin; C05755 Decanoyl-[acp]; C00329 D-Glucosamine; C01717_4-Hydroxy-2-quinolinecarboxylic acid_C10H7NO3; C00641 1,2-Diacyl-sn-glycerol; C00078 L-Tryptophan; C00079 L-Phenylalanine; C06424_Tetradecanoic acid_C14H28O2; C00246_Butanoic acid_C4H8O2; C00163 Propanoate; C04230 1-Acyl-sn-glycero-3-phosphocholine; C00314 Pyridoxine; C00751 Squalene; C03793 N6,N6,N6-Trimethyl-L-lysine; C00469 Ethanol; C00047 L-Lysine; C04751 1-(5-Phospho-D-ribosyl)-5-amino-4-imidazolecarboxylate; C01164 7-Dehydrocholesterol; C06103_6-Hydroxyhexanoic acid_C6H12O3; C00255 Riboflavin; C00116 Glycerol; C00121 D-Ribose; C00181 D-Xylose; C00058 Formate; C00379 Xylitol; C00244 Nitrate; C01092 8-Amino-7-oxononanoate; C15808 4alpha-Methylzymosterol-4-carboxylate; C00343_Thioredoxin disulfide_C10H12N4O4S2R4; C00288 HCO3-; C00416 Phosphatidate; C03232 3-Phosphonooxypyruvate; C05684 Selenite; C00712_(9Z)-Octadecenoic acid_C18H34O2; C01595 Linoleate; C02679_Dodecanoic acid_C12H24O2; C00106 Uracil; C03150 Nicotinamide-beta-riboside; C02538_Estrone 3-sulfate_C18H22O5S; C02350 (S)(+)-Allantoin; C00299 Uridine; C01551 Allantoin; C02348 (R)(-)-Allantoin; C00114 Choline; C00096 GDP-mannose; C00144 GMP; C00075 UTP; C00170 5'-Methylthioadenosine; C00387 Guanosine; C00089 Sucrose; C02336 beta-D-Fructose; C00668_alpha-D-Glucose 6-phosphate_C6H13O9P; C16688_Sucrose 6-phosphate_C12H23O14P; C00095 D-Fructose; C05402 Melibiose; C00492 Raffinose; C00214 Thymidine; C00526 Deoxyuridine; C00350 Phosphatidylethanolamine; C00944 3-Dehydroquinate; C00033 Acetate; C01241 Phosphatidyl-N-methylethanolamine; C00330 Deoxyguanosine; C00008 ADP; C00294 Inosine; C00881 Deoxycytidine; C00522 (R)-Pantoate; C00021 S-Adenosyl-L-homocysteine; Biomass_Biomass; C00016 FAD; C00534 Pyridoxamine; C00147 Adenine; C00380 Cytosine; C01137 S-Adenosylmethioninamine; C00242 Guanine; C00108 Anthranilate; C01161 3,4-Dihydroxyphenylacetate; C00418 (R)-Mevalonate; C00262 Hypoxanthine; C00450 (S)-2,3,4,5-Tetrahydropyridine-2-carboxylate; C00002 ATP; C00074 Phosphoenolpyruvate; C02637 3-Dehydroshikimate; C03912 (S)-1-Pyrroline-5-carboxylate; C00499 Allantoate; C02686 Galactosylceramide; C05572 4-Oxoglutaramate; C01172_beta-D-Glucose 6-phosphate_C6H13O9P; C00254 Prephenate; C00448_trans,trans-Farnesyl diphosphate_C15H28O7P2; C00015 UDP.
Boundary reactions, extracellular, leaves the system: C00187 Cholesterol; C00036 Oxaloacetate; C01762 Xanthosine; C16633 5-Fluorouridine; C03078 4-Guanidinobutanamide; C00224_Adenylyl sulfate_C10H14N5O10PS; C00882 Dephospho-CoA; C02934 3-Dehydrosphinganine; C00836 Sphinganine; C00195 N-Acylsphingosine; C01120_Sphinganine 1-phosphate_C18H40NO5P; C00669 gamma-L-Glutamyl-L-cysteine; C00054_Adenosine 3',5'-bisphosphate_C10H15N5O10P2; C00097 L-Cysteine; C06001 (S)-3-Hydroxyisobutyrate; C05512 Deoxyinosine; C00112 CDP; C00063 CTP; C00105 UMP; C00642 4-Hydroxyphenylacetate; C11355 4-Amino-4-deoxychorismate; C00475 Cytidine; C00055 CMP; C00438 N-Carbamoyl-L-aspartate; C01037 7,8-Diaminononanoate; C00319 Sphingosine; C00149 (S)-Malate; C00370 Sterol; C00441_L-Aspartate 4-semialdehyde_C4H7NO3; C00051 Glutathione; C00320 Thiosulfate; C04425 S-Adenosyl-4-methylthio-2-oxobutanoate; C00052 UDP-alpha-D-galactose; C00334 4-Aminobutanoate; C00141_3-Methyl-2-oxobutanoic acid_C5H8O3; C01035 4-Guanidinobutanoate; C00588_Choline phosphate_C5H15NO4P; C00307 CDP-choline; C00670 sn-glycero-3-Phosphocholine; C00110_Dolichyl phosphate_C20H37O4P(C5H8)n; C01180_4-Methylthio-2-oxobutanoic acid_C5H8O3S; C00109 2-Oxobutanoate; C02737 Phosphatidylserine; C01246_Dolichyl beta-D-glucosyl phosphate_C26H47O9P(C5H8)n; C00763 D-Proline; C05688 L-Selenocysteine; C00346_Ethanolamine phosphate_C2H8NO4P; C05828_Methylimidazoleacetic acid_C6H8N2O2; C00133 D-Alanine; C00158 Citrate; C00263 L-Homoserine; C00546 Methylglyoxal; C00065 L-Serine; C00134 Putrescine; C00750 Spermine; C03564 1-Pyrroline-2-carboxylate; C00068_Thiamin diphosphate_C12H19N4O7P2S; C00258 D-Glycerate; C00026 2-Oxoglutarate; C00122 Fumarate; C05422 Dehydroascorbate; C00049 L-Aspartate; C01259 3-Hydroxy-N6,N6,N6-trimethyl-L-lysine; C04494_Guanosine 3'-diphosphate 5'-triphosphate_C10H18N5O20P5; C00559 Deoxyadenosine; C00035 GDP; C05841_Nicotinate D-ribonucleoside_C11H14NO6; C00099 beta-Alanine; C01251 (R)-2-Hydroxybutane-1,2,4-tricarboxylate; C05946 D-4-Hydroxy-2-oxoglutarate; C01958_Steryl ester_C18H27O2R; C00013 Diphosphate; C05715 gamma-Amino-gamma-cyanobutanoate; C00900 2-Acetolactate; C02530_Cholesterol ester_C28H45O2R; C00860 L-Histidinol; C00022 Pyruvate; C00162_Fatty acid_CHO2R; C00468 Estrone; C01204_Phytic acid_C6H18O24P6; C05441_Vitamin D2_C28H44O; C02571 O-Acetylcarnitine; C04294 5-(2-Hydroxyethyl)-4-methylthiazole; C04327 4-Methyl-5-(2-phosphoethyl)-thiazole; C05443_Vitamin D3_C27H44O; C00353_Geranylgeranyl diphosphate_C20H36O7P2; C02960_Ceramide 1-phosphate_C19H37NO6PR; C05973 2-Acyl-sn-glycero-3-phosphoethanolamine; C04666_D-erythro-1-(Imidazol-4-yl)glycerol 3-phosphate_C6H11N2O6P; C01267_3-(Imidazol-4-yl)-2-oxopropyl phosphate_C6H9N2O5P; C00422 Triacylglycerol; C00515 D-Ornithine; C00311 Isocitrate; C00124 D-Galactose; C00044 GTP; C00031 D-Glucose; C00221 beta-D-Glucose; C00257_D-Gluconic acid_C6H12O7; C00243 Lactose; C00388 Histamine; C04911 D-Galactosyl-N-acetyl-D-galactosaminyl-(N-acetylneuraminyl)-D-galactosyl-D-glucosylceramide; C05662 Homoisocitrate; C00191 D-Glucuronate; C01724 Lanosterol; C05947 L-erythro-4-Hydroxyglutamate; C00366 Urate; C00385 Xanthine; C00302 DL-Glutamate; C04302 N-(5-Phospho-D-ribosyl)anthranilate; C00197 3-Phospho-D-glycerate; C06104 Adipate; C03771 5-Guanidino-2-oxopentanoate; C00166 Phenylpyruvate; C01179 3-(4-Hydroxyphenyl)pyruvate; C00322 2-Oxoadipate; C00072 Ascorbate; C01083 alpha,alpha-Trehalose; C11455 4,4-Dimethyl-5alpha-cholesta-8,14,24-trien-3beta-ol; C01943 Obtusifoliol; C04525 Fecosterol; C00233 4-Methyl-2-oxopentanoate; C01110_5-Amino-2-oxopentanoic acid_C5H9NO3; C00159 D-Mannose; C00208 Maltose; C15816 3-Keto-4-methylzymosterol; C00966 2-Dehydropantoate; C00266 Glycolaldehyde; C00376 Retinal; C04051 5-Amino-4-imidazolecarboxyamide; C00003 NAD+; C00360 dAMP; C00362 dGMP; C00459 dTTP; C00364 dTMP; C00363 dTDP; C00504 Folate; C08276_3-(Methylthio)propionic acid_C4H8O2S; C05130 Imidazole-4-acetaldehyde; C05827_Methylimidazole acetaldehyde_C6H8N2O; C00029 UDP-glucose; C01771 2-Butenoate; C01929 L-Histidinal; C03680 4-Imidazolone-5-propanoate; C02835 Imidazole-4-acetate; C08362_(9Z)-Hexadecenoic acid_C16H30O2; C05744 Acetoacetyl-[acp]; C00216 D-Arabinose; C01530_Octadecanoic acid_C18H36O2; C02504 alpha-Isopropylmalate.
Boundary reactions, extracellular, both ways: C00080 H+; C00253 Nicotinate; C00378 Thiamine; C00568 4-Aminobenzoate; C00001 H2O; C00267 alpha-D-Glucose; C00137 myo-Inositol; C00250 Pyridoxal; C00009 Orthophosphate; C00864 Pantothenate; C14818 Fe2+; C00059 Sulfate; C00014 NH3; C00007 Oxygen.